ZNF446: innate immunity interactions
Curated in InnateDB. Organism: Homo sapiens.

ZNF24 interacts with ZNF446 (physical association). anti tag coimmunoprecipitation, epithelial cell, embryonic kidney cell line, PMID 26186194
ZNF396 interacts with ZNF446 (physical association). anti tag coimmunoprecipitation, epithelial cell, embryonic kidney cell line, PMID 26186194
ZNF397 interacts with ZNF446 (physical association). anti tag coimmunoprecipitation, epithelial cell, embryonic kidney cell line, PMID 26186194
ZNF434 interacts with ZNF446 (physical association). anti tag coimmunoprecipitation, epithelial cell, embryonic kidney cell line, PMID 26186194
ZNF444 interacts with ZNF446 (physical association). anti tag coimmunoprecipitation, epithelial cell, embryonic kidney cell line, PMID 26186194